Quinapril Metabolism Pathway
Source: PathBank, through Pathway Commons. Organism: Homo sapiens.
These relations were computed from reaction records, so a cited paper may support only one of the underlying steps.

Binary relations derived from the pathway's reactions:
quinapril is used to produce Quinaprilat.

Genes (0): 
Small molecules (2): Quinaprilat; quinapril